alfatradiol
Homo sapiens, Comparative Toxicogenomics Database, MeSH C519808

Alfatradiol results in increased expression of mRNA:
- GREB1, PGR, TFF1 (PMID 35307500)

Alfatradiol results in increased expression of protein:
- ESR1 (PMID 38133387)

Effects on cell and tissue processes:
- alfatradiol results in increased positive regulation of cell population proliferation, in MCF-7 Cells (PMID 35307500)
- alfatradiol results in increased positive regulation of mitotic cell cycle, in MCF-7 Cells (PMID 35307500)
